Reaction: 2-Dehydro-3-deoxy-D-xylonate + NAD+ <=> 5-Hydroxy-2,4-dioxopentanoate + NADH
KEGG reaction R04375

Equation:
2-Dehydro-3-deoxy-D-xylonate + NAD+ <=> 5-Hydroxy-2,4-dioxopentanoate + NADH

Compounds:
* NAD+ (C00003, C21H28N7O14P2)
* NADH (C00004, C21H29N7O14P2)
* 2-Dehydro-3-deoxy-D-xylonate (C03826, C5H8O5)
* 5-Hydroxy-2,4-dioxopentanoate (C05406, C5H6O5)

Substrate-product pairs:
* NAD+ / NADH (RC00001)
* 2-Dehydro-3-deoxy-D-xylonate / 5-Hydroxy-2,4-dioxopentanoate (RC00029)

Enzymes:
* (EC 1.1.1.-)
